Synthesis: reactions of human microbiome metabolites

Source: MiMeDB, the Microbial Metabolites Database

Reactions (main precursor => main product)
S-Adenosylmethionine => 5'-Deoxyadenosine; enzyme: S-adenosyl-L-methionine-dependent tRNA 4-demethylwyosine synthase; found in 5 microbes, among them Pyrococcus horikoshii, Methanocaldococcus jannaschii, Pyrococcus abyssi, Schizosaccharomyces pombe, Saccharomyces cerevisiae; source RHEA
S-Adenosylmethionine => 5'-Methylthioadenosine; enzyme: tRNA(Phe) (4-demethylwyosine(37)-C(7)) aminocarboxypropyltransferase; found in 4 microbes, among them Pyrococcus horikoshii, Methanocaldococcus jannaschii, Saccharomyces cerevisiae, Schizosaccharomyces pombe; source RHEA
S-Adenosylmethionine => S-Adenosylhomocysteine; enzyme: Diphthine synthase; found in 51 microbes, among them Methanosaeta thermophila, Pyrobaculum islandicum, labreanum, marisnigri, Staphylothermus marinus, Pyrobaculum calidifontis, Methanococcus maripaludis, Metallosphaera sedula, Methanococcus vannielii, Methanococcus aeolicus, Methanoregula boonei, Halobacterium salinarum, Thermoproteus neutrophilus, Thermococcus onnurineus, Methanosphaerula palustris, Halorubrum lacusprofundi, Sulfolobus islandicus, Thermococcus gammatolerans, Methanothermobacter thermautotrophicus, Archaeoglobus fulgidus, Pyrococcus horikoshii, Methanocella arvoryzae, Methanococcoides burtonii, Haloquadratum walsbyi, Methanospirillum hungatei, Methanosphaera stadtmanae, Natronomonas pharaonis, Methanosarcina barkeri, Methanocaldococcus jannaschii, Thermococcus kodakarensis, Haloarcula marismortui, Methanosarcina mazei, Methanosarcina acetivorans, Methanopyrus kandleri, Pyrococcus furiosus, Pyrobaculum aerophilum, Sulfolobus tokodaii, Thermoplasma volcanium, Sulfolobus solfataricus, Thermoplasma acidophilum, Pyrococcus abyssi, Aeropyrum pernix; source RHEA
L-Histidine => 5'-Methylthioadenosine; enzyme: 2-(3-amino-3-carboxypropyl)histidine synthase; found in 31 microbes, among them Pyrococcus horikoshii, Methanocaldococcus jannaschii, Schizosaccharomyces pombe, Cryptococcus neoformans, Saccharomyces cerevisiae, Fusarium graminearum, Ustilago maydis, Aspergillus fumigatus, Candida albicans, Aspergillus nidulans, Debaryomyces hansenii, Yarrowia lipolytica, Kluyveromyces lactis, Candida glabrata, Eremothecium gossypii, Neurospora crassa, Encephalitozoon cuniculi; source RHEA
S-Adenosylmethionine => S-Adenosylhomocysteine; enzyme: tRNA wybutosine-synthesizing protein 4; found in 11 microbes, among them Schizosaccharomyces pombe, Saccharomyces cerevisiae, Aspergillus oryzae, Fusarium graminearum, Aspergillus fumigatus, Candida albicans, Aspergillus nidulans, Yarrowia lipolytica, Candida glabrata, Eremothecium gossypii, Neurospora crassa; source RHEA
L-Threonylcarbamoyladenylate => Hydrogen Ion; enzyme: tRNA N6-adenosine threonylcarbamoyltransferase; found in 755 microbes, among them Methanosaeta thermophila, Pyrobaculum islandicum, Thermofilum pendens, Hyperthermus butylicus, labreanum, marisnigri, Staphylothermus marinus, Pyrobaculum calidifontis, Methanococcus maripaludis, Pyrobaculum arsenaticum, Metallosphaera sedula, Methanobrevibacter smithii, Methanococcus vannielii, Ignicoccus hospitalis, Caldivirga maquilingensis, Thermoproteus neutrophilus, Thermococcus onnurineus, Sulfolobus islandicus, Thermococcus gammatolerans, Thermococcus sibiricus, Methanothermobacter thermautotrophicus, Archaeoglobus fulgidus, Pyrococcus horikoshii, Haloarcula marismortui, Methanocella arvoryzae, Methanococcoides burtonii, Haloquadratum walsbyi, Methanospirillum hungatei, Methanosphaera stadtmanae, Natronomonas pharaonis, Methanosarcina barkeri, Sulfolobus acidocaldarius, Methanocaldococcus jannaschii, Thermococcus kodakarensis, Picrophilus torridus, Nanoarchaeum equitans, Methanosarcina mazei, Methanosarcina acetivorans, Methanopyrus kandleri, Pyrococcus furiosus, Pyrobaculum aerophilum, Sulfolobus tokodaii, Thermoplasma volcanium, Sulfolobus solfataricus, Thermoplasma acidophilum, Halobacterium salinarum, Pyrococcus abyssi, Aeropyrum pernix, Listeria welshimeri, Burkholderia cenocepacia, Arthrobacter sp. FB24, Aeromonas hydrophila, Shewanella sp. ANA-3, Magnetococcus marinus, Syntrophobacter fumaroxidans, Acidothermus cellulolyticus, Gramella forsetii, Mycobacterium ulcerans, Clostridium novyi, Francisella tularensis, Mycobacterium avium, Mycobacterium smegmatis, Bacillus thuringiensis, Campylobacter fetus, Bifidobacterium adolescentis, Escherichia coli, Pelobacter carbinolicus, Candidatus Ruthia magnifica, Paracoccus denitrificans, Chlorobium phaeobacteroides, Neisseria meningitidis, Yersinia enterocolitica, Azoarcus sp. BH72, Mycobacterium bovis, Borrelia turicatae, Arthrobacter aurescens, Shewanella amazonensis, Nocardioides sp. JS614, Psychromonas ingrahamii, Mycobacterium vanbaalenii, Acidovorax citrulli, Marinobacter nauticus, Mycobacterium sp. KMS, bacilliformis, Desulfovibrio vulgaris, Polaromonas naphthalenivorans, Campylobacter jejuni, Acidovorax sp. JS42, Verminephrobacter eiseniae, Halorhodospira halophila, Prochlorococcus marinus, Streptococcus pyogenes, Lactococcus lactis, Methylibium petroleiphilum, Streptococcus salivarius, Shewanella baltica, Clostridium thermocellum, Actinobacillus pleuropneumoniae, Burkholderia pseudomallei, Rhodobacter sphaeroides, Mycobacterium sp. JLS, Shewanella loihica, Herminiimonas arsenicoxydans, thermodenitrificans, Burkholderia vietnamiensis, Corynebacterium glutamicum, Chlorobium phaeovibrioides, Aeromonas salmonicida, Polynucleobacter necessarius, Mycobacterium gilvum, Yersinia pestis, Stutzerimonas stutzeri, Streptococcus suis, Enterobacter sp. 638, Caldicellulosiruptor saccharolyticus, mendocina, Shewanella putrefaciens, Bradyrhizobium sp. ORS278, Orientia tsutsugamushi, Candidatus Vesicomyosocius okutanii, Bradyrhizobium sp. BTAi1, Dichelobacter nodosus, Vibrio cholerae, Dehalococcoides sp. BAV1, Geobacter uraniireducens, Synechococcus sp. WH 7803, Clostridium botulinum, Legionella pneumophila, Thermotoga petrophila, Staphylococcus aureus, Mycoplasma agalactiae, Clostridium kluyveri, Mycobacterium tuberculosis, Limosilactobacillus reuteri, Brucella ovis, Pseudomonas putida, Psychrobacter sp. PRwf-1, Bacteroides vulgatus, Thermosipho melanesiensis, beijerinckii, Nitratiruptor sp. SB155-2, Sulfurovum sp. NBC37-1, Klebsiella pneumoniae, Sinorhizobium medicae, Pseudomonas aeruginosa, Actinobacillus succinogenes, Marinomonas sp. MWYL1, Kineococcus radiotolerans, Ochrobactrum anthropi, pseudotuberculosis, Campylobacter curvus, Anaeromyxobacter sp. Fw109-5, Fervidobacterium nodosum; source RHEA
S-Adenosylmethionine => S-Adenosylhomocysteine; enzyme: tRNA-2-methylthio-N(6)-dimethylallyladenosine synthase; found in 4 microbes, among them Bacillus subtilis, Escherichia coli, Salmonella enterica, Thermotoga maritima; source RHEA
S-Adenosylmethionine => 5'-Deoxyadenosine; enzyme: tRNA-2-methylthio-N(6)-dimethylallyladenosine synthase; found in 610 microbes, among them Arthrobacter sp. FB24, Burkholderia cenocepacia, Aeromonas hydrophila, Shewanella sp. ANA-3, Magnetococcus marinus, Syntrophobacter fumaroxidans, Acidothermus cellulolyticus, Gramella forsetii, Mycobacterium ulcerans, Clostridium novyi, Francisella tularensis, Mycobacterium avium, Mycobacterium smegmatis, Bacillus thuringiensis, Campylobacter fetus, Bifidobacterium adolescentis, Escherichia coli, Pelobacter carbinolicus, Candidatus Ruthia magnifica, Paracoccus denitrificans, Chlorobium phaeobacteroides, Neisseria meningitidis, Yersinia enterocolitica, Azoarcus sp. BH72, Mycobacterium bovis, Arthrobacter aurescens, Shewanella sp. W3-18-1, Shewanella amazonensis, Nocardioides sp. JS614, Psychromonas ingrahamii, Mycobacterium vanbaalenii, Acidovorax citrulli, Marinobacter nauticus, Mycobacterium sp. KMS, bacilliformis, Burkholderia mallei, Desulfovibrio vulgaris, Polaromonas naphthalenivorans, Campylobacter jejuni, Acidovorax sp. JS42, Verminephrobacter eiseniae, Halorhodospira halophila, Prochlorococcus marinus, Methylibium petroleiphilum, Shewanella baltica, Clostridium thermocellum, Actinobacillus pleuropneumoniae, Burkholderia pseudomallei, Rhodobacter sphaeroides, Mycobacterium sp. JLS, Shewanella loihica, Saccharopolyspora erythraea, Herminiimonas arsenicoxydans, thermodenitrificans, Desulfotomaculum reducens, Burkholderia vietnamiensis, Corynebacterium glutamicum, Chlorobium phaeovibrioides, Aeromonas salmonicida, Polynucleobacter necessarius, Mycobacterium gilvum, Yersinia pestis, Stutzerimonas stutzeri, Enterobacter sp. 638, Salinispora tropica, Caldicellulosiruptor saccharolyticus, mendocina, Shewanella putrefaciens, Bradyrhizobium sp. ORS278, Orientia tsutsugamushi, Clavibacter michiganensis, Candidatus Vesicomyosocius okutanii, Pelotomaculum thermopropionicum, Bradyrhizobium sp. BTAi1, Dichelobacter nodosus, Vibrio cholerae, Flavobacterium johnsoniae, Dehalococcoides sp. BAV1, Acidiphilium cryptum, Geobacter uraniireducens, Synechococcus sp. WH 7803, Synechococcus sp. RCC307, Clostridium botulinum, Legionella pneumophila, Thermotoga petrophila, Staphylococcus aureus, Mycobacterium tuberculosis, Haemophilus influenzae, Roseiflexus sp. RS-1, Sphingomonas wittichii, Brucella ovis, Psychrobacter sp. PRwf-1, Flavobacterium psychrophilum, Bacteroides vulgatus, Parabacteroides distasonis, Thermosipho melanesiensis, beijerinckii, Nitratiruptor sp. SB155-2, Sulfurovum sp. NBC37-1, Janthinobacterium sp. Marseille, Klebsiella pneumoniae, Alkaliphilus metalliredigens, Sinorhizobium medicae, Pseudomonas aeruginosa, Actinobacillus succinogenes, Marinomonas sp. MWYL1, Kineococcus radiotolerans, Ochrobactrum anthropi, pseudotuberculosis, Bacillus cytotoxicus, Campylobacter curvus, Anaeromyxobacter sp. Fw109-5, Fervidobacterium nodosum, Parvibaculum lavamentivorans, Campylobacter hominis, Xanthobacter autotrophicus, Cronobacter sakazakii, Vibrio campbellii, amyloliquefaciens, Campylobacter concisus, Citrobacter koseri, Arcobacter butzleri, Rickettsia canadensis, Rickettsia massiliae, Thermotoga lettingae, Bacillus pumilus, Shewanella sediminis, Serratia proteamaculans, Rickettsia akari, Rickettsia rickettsii, Rickettsia bellii, Shewanella pealeana, Azorhizobium caulinodans, Frankia sp. EAN1pec, Dinoroseobacter shibae, Salinispora arenicola, Alkaliphilus oremlandii, Candidatus Sulcia muelleri, Desulfococcus oleovorans, Burkholderia multivorans, Herpetosiphon aurantiacus, Petrotoga mobilis, Delftia acidovorans, Sorangium cellulosum, Gluconacetobacter diazotrophicus, Bordetella petrii, Bartonella tribocorum, burnetii; source RHEA
S-Adenosylmethionine => 5'-Deoxyadenosine; enzyme: tRNA-2-methylthio-N(6)-dimethylallyladenosine synthase; found in 4 microbes, among them Bacillus subtilis, Escherichia coli, Salmonella enterica, Thermotoga maritima; source RHEA
S-Adenosylmethionine => 5'-Deoxyadenosine; enzyme: Fe-coproporphyrin III synthase; found in 1 microbe, among them Methanosarcina barkeri; source RHEA
Acetyl-CoA => CoA; enzyme: Fatty acid synthase beta subunit pkiC; found in 12 microbes, among them Aspergillus nidulans, Fusarium graminearum, Dothistroma septosporum, Saccharomyces cerevisiae, Yarrowia lipolytica, Candida albicans, Aspergillus oryzae, Aspergillus parasiticus, Bipolaris zeicola, Schizosaccharomyces pombe; source RHEA
Malonyl-CoA => CoA; enzyme: Malonyl CoA-acyl carrier protein transacylase; found in 40 microbes, among them Mycobacterium smegmatis, amyloliquefaciens, Bacillus subtilis, Salmonella enterica, Escherichia coli, Haemophilus influenzae, Mycobacterium bovis, Synechocystis sp. PCC 6803, Mycobacterium tuberculosis, Burkholderia thailandensis, Staphylococcus aureus, Buchnera aphidicola, Aspergillus nidulans, Fusarium graminearum, Dothistroma septosporum, Schizosaccharomyces pombe, Saccharomyces cerevisiae, Yarrowia lipolytica, Candida albicans, Aspergillus oryzae, Aspergillus parasiticus, Bipolaris zeicola; source RHEA
propanoyl-CoA => Carbon dioxide; enzyme: 3-oxoacyl-[acyl-carrier-protein] synthase 3 protein 2; found in 3 microbes, among them Bacillus subtilis, Escherichia coli; source RHEA
butanoyl-CoA => Carbon dioxide; enzyme: 3-oxoacyl-[acyl-carrier-protein] synthase 3 protein 2; found in 2 microbes, among them Bacillus subtilis; source RHEA
Pentanoyl-CoA => Carbon dioxide; enzyme: 3-oxoacyl-[acyl-carrier-protein] synthase 3 protein 2; found in 2 microbes, among them Bacillus subtilis; source RHEA
Hexanoyl-CoA => Carbon dioxide; enzyme: 3-oxoacyl-[acyl-carrier-protein] synthase 3 protein 2; found in 3 microbes, among them Bacillus subtilis, Mycobacterium tuberculosis; source RHEA
Heptanoyl-CoA => Carbon dioxide; enzyme: 3-oxoacyl-[acyl-carrier-protein] synthase 3 protein 2; found in 2 microbes, among them Bacillus subtilis; source RHEA
Isobutyryl-CoA => Carbon dioxide; enzyme: 3-oxoacyl-[acyl-carrier-protein] synthase 3 protein 2; found in 2 microbes, among them Bacillus subtilis; source RHEA
Isovaleryl-CoA => Carbon dioxide; enzyme: 3-oxoacyl-[acyl-carrier-protein] synthase 3 protein 2; found in 2 microbes, among them Bacillus subtilis; source RHEA
(2S)-2-methylbutanoyl-CoA => Carbon dioxide; enzyme: 3-oxoacyl-[acyl-carrier-protein] synthase 3 protein 2; found in 2 microbes, among them Bacillus subtilis; source RHEA
S-Adenosylmethionine => S-Adenosylhomocysteine; enzyme: Diphthine methyl ester synthase; found in 13 microbes, among them Schizosaccharomyces pombe, Candida albicans, Saccharomyces cerevisiae, Fusarium graminearum, Aspergillus nidulans, Debaryomyces hansenii, Yarrowia lipolytica, Kluyveromyces lactis, Candida glabrata, Aspergillus fumigatus, Eremothecium gossypii, Neurospora crassa; source RHEA
Selenophosphate => (2E)-thiogeraniol; enzyme: tRNA 2-selenouridine synthase; found in 102 microbes, among them Aeromonas hydrophila, Shewanella sp. ANA-3, Escherichia coli, Shewanella sp. W3-18-1, Shewanella amazonensis, Psychromonas ingrahamii, Marinobacter nauticus, Verminephrobacter eiseniae, Shewanella baltica, Shewanella loihica, Aeromonas salmonicida, mendocina, Shewanella putrefaciens, Pseudomonas putida, Sulfurovum sp. NBC37-1, Pseudomonas aeruginosa, Cronobacter sakazakii, Shewanella sediminis, Serratia proteamaculans, Shewanella pealeana, Bordetella petrii, Salmonella enterica, Shewanella halifaxensis, Shewanella woodyi, Cupriavidus taiwanensis, Shigella boydii, Proteus mirabilis, Escherichia fergusonii, Shewanella piezotolerans, Azotobacter vinelandii, Shewanella frigidimarina, Nitrosomonas eutropha, Shewanella sp. MR-4, Shewanella sp. MR-7, Ralstonia eutropha, Shigella flexneri, Alcanivorax borkumensis, Shewanella denitrificans, Pseudomonas entomophila, Chromohalobacter salexigens, Hahella chejuensis, Sulfurimonas denitrificans, Thiomicrospira crunogena, Shigella dysenteriae, Pseudomonas fluorescens, Shigella sonnei, psychrerythraea, Pseudomonas syringae, Photobacterium profundum, Bdellovibrio bacteriovorus, Bordetella bronchiseptica, Nitrosomonas europaea, Shewanella oneidensis; source RHEA
Malonyl-CoA => S-Adenosylhomocysteine; enzyme: Lovastatin diketide synthase lovF; found in 4 microbes, among them Aspergillus terreus, Monascus pilosus, Penicillium citrinum; source RHEA
Agmatine => Hydrogen Ion; enzyme: tRNA(Ile2) 2-agmatinylcytidine synthetase TiaS; found in 22 microbes, among them Cenarchaeum symbiosum, Thermofilum pendens, Hyperthermus butylicus, labreanum, Staphylothermus marinus, Ignicoccus hospitalis, Caldivirga maquilingensis, Thermoproteus neutrophilus, Sulfolobus islandicus, Thermococcus gammatolerans, Thermococcus sibiricus, Methanococcus voltae, saccharovorans, Ignisphaera aggregans, Archaeoglobus fulgidus, Pyrococcus horikoshii, Haloquadratum walsbyi, Methanocaldococcus jannaschii, Methanosarcina mazei, Methanosarcina acetivorans, Methanopyrus kandleri, Thermoplasma volcanium; source RHEA
Hydrogen Ion => diphosphate; enzyme: Molybdopterin-synthase adenylyltransferase; found in 15 microbes, among them Bacillus subtilis, Escherichia coli, Haemophilus influenzae, Salmonella enterica, Thermus thermophilus, Aspergillus clavatus, Aspergillus fischeri, Aspergillus niger, Pyricularia oryzae, Sclerotinia sclerotiorum, Aspergillus fumigatus, Aspergillus nidulans, Aspergillus terreus, Aspergillus oryzae; source RHEA
Lauroyl-CoA => Carbon dioxide; enzyme: 3-oxoacyl-[acyl-carrier-protein] synthase 3; found in 1 microbe, among them Mycobacterium tuberculosis; source RHEA
Tetradecanoyl-CoA => Carbon dioxide; enzyme: 3-oxoacyl-[acyl-carrier-protein] synthase 3; found in 1 microbe, among them Mycobacterium tuberculosis; source RHEA
palmitoyl-CoA => Carbon dioxide; enzyme: 3-oxoacyl-[acyl-carrier-protein] synthase 3; found in 1 microbe, among them Mycobacterium tuberculosis; source RHEA
decanoyl-CoA => Carbon dioxide; enzyme: 3-oxoacyl-[acyl-carrier-protein] synthase 3; found in 1 microbe, among them Mycobacterium tuberculosis; source RHEA
decanoyl-CoA => Carbon dioxide; enzyme: 3-oxoacyl-[acyl-carrier-protein] synthase 3; found in 1 microbe; source RHEA
Phosphate => L-Tyrosine; enzyme: Bifunctional glutamine synthetase adenylyltransferase/adenylyl-removing enzyme; found in 136 microbes, among them Mycobacterium ulcerans, Mycobacterium avium, Mycobacterium smegmatis, Yersinia enterocolitica, Shewanella amazonensis, Psychromonas ingrahamii, Shewanella loihica, Yersinia pestis, Bradyrhizobium sp. ORS278, Bradyrhizobium sp. BTAi1, Klebsiella pneumoniae, pseudotuberculosis, Xanthobacter autotrophicus, Escherichia coli, Citrobacter koseri, Shewanella sediminis, Serratia proteamaculans, Salmonella enterica, Xanthomonas campestris, Shewanella woodyi, Stenotrophomonas maltophilia, Mycobacterium marinum, Shigella boydii, Bifidobacterium longum, Rhodopseudomonas palustris, Proteus mirabilis, Alteromonas mediterranea, Escherichia fergusonii, Thioalkalivibrio sp. HL-EbGR7, Haemophilus influenzae, Mycobacterium bovis, Mycobacterium tuberculosis, Shewanella frigidimarina, Nitrosomonas eutropha, Xanthomonas oryzae, Hahella chejuensis, Shigella dysenteriae, Nitrosococcus oceani, Shigella sonnei, Aromatoleum aromaticum, Idiomarina loihiensis, Nocardia farcinica, Methylococcus capsulatus, Burkholderia mallei, Burkholderia pseudomallei, succiniciproducens, Propionibacterium acnes, Leifsonia xyli, Pectobacterium atrosepticum, Acinetobacter sp. ADP1, Bartonella quintana, Bartonella henselae, Photobacterium profundum, Corynebacterium diphtheriae, Corynebacterium glutamicum, Vibrio vulnificus, Photorhabdus luminescens, Chromobacterium violaceum, Shigella flexneri, Haemophilus ducreyi, Bordetella pertussis, Bordetella parapertussis, Bordetella bronchiseptica, Streptomyces avermitilis, Nitrosomonas europaea, Vibrio parahaemolyticus, Pseudomonas syringae, Pseudomonas putida, Bradyrhizobium japonicum, Streptomyces coelicolor, Shewanella oneidensis, Corynebacterium efficiens, Brucella suis, Xanthomonas citri, Agrobacterium tumefaciens, Ralstonia solanacearum, Brucella melitensis, Sinorhizobium meliloti, Mesorhizobium japonicum, Caulobacter crescentus, Mycobacterium leprae, Pasteurella multocida, Mannheimia haemolytica, Pseudomonas aeruginosa, Neisseria meningitidis, Vibrio cholerae; source RHEA
L-Lysine => Hydrogen Ion; enzyme: tRNA(Ile)-lysidine synthase; found in 309 microbes; source RHEA
alpha-Kdo-(2->4)-alpha-Kdo-(2->6)-lipid IVA => (9Z)-hexadecenoyl-(Kdo)2-lipid IVA; enzyme: Lipid A biosynthesis palmitoleoyltransferase; found in 2 microbes; source RHEA
Malonyl-CoA => 4-hydroxy-6-(2-hydroxytridecyl)-pyran-2-one; enzyme: Alpha-pyrone synthesis polyketide synthase-like Pks18; found in 1 microbe; source RHEA
Malonyl-CoA => 4-hydroxy-6-(2-hydroxytridecyl)-pyran-2-one; enzyme: Alpha-pyrone synthesis polyketide synthase-like Pks18; found in 1 microbe, among them Mycobacterium tuberculosis; source RHEA
ADP => Hydrogen Ion; enzyme: Putative phosphoenolpyruvate synthase regulatory protein; found in 206 microbes, among them Burkholderia cenocepacia, Aeromonas hydrophila, Shewanella sp. ANA-3, Escherichia coli, Yersinia enterocolitica, Azoarcus sp. BH72, Neisseria meningitidis, Shewanella sp. W3-18-1, Shewanella amazonensis, Acidovorax citrulli, Marinobacter nauticus, Burkholderia mallei, Polaromonas naphthalenivorans, Acidovorax sp. JS42, Verminephrobacter eiseniae, Halorhodospira halophila, Methylibium petroleiphilum, Shewanella baltica, Acinetobacter baumannii, Burkholderia pseudomallei, Shewanella loihica, Herminiimonas arsenicoxydans, Burkholderia vietnamiensis, Aeromonas salmonicida, Yersinia pestis, Stutzerimonas stutzeri, Enterobacter sp. 638, mendocina, Shewanella putrefaciens, Dichelobacter nodosus, Vibrio cholerae, Legionella pneumophila, Pseudomonas putida, Janthinobacterium sp. Marseille, Klebsiella pneumoniae, pseudotuberculosis, Cronobacter sakazakii, Vibrio campbellii, Citrobacter koseri, Shewanella sediminis, Shewanella pealeana, Burkholderia multivorans, Delftia acidovorans, Salmonella enterica, Xanthomonas campestris, Shewanella halifaxensis, Xylella fastidiosa, Shewanella woodyi, Leptothrix cholodnii, Burkholderia ambifaria, Stenotrophomonas maltophilia, Burkholderia phytofirmans, Shigella boydii, tasmaniensis, Neisseria gonorrhoeae, Alteromonas mediterranea, Escherichia fergusonii, Pseudomonas aeruginosa, Vibrio splendidus, Shewanella piezotolerans, Acidovorax ebreus, Laribacter hongkongensis, Azotobacter vinelandii, Pseudomonas fluorescens, Variovorax paradoxus, Pantoea agglomerans, Shigella flexneri, Shewanella frigidimarina, Alkalilimnicola ehrlichii, Nitrosomonas eutropha, Shewanella sp. MR-4, Shewanella sp. MR-7, Ralstonia eutropha, Alcanivorax borkumensis, Polaromonas sp. JS666, Shewanella denitrificans, Burkholderia xenovorans, Pseudoalteromonas atlantica, Methylobacillus flagellatus, Pseudomonas entomophila, Deinococcus geothermalis, Cupriavidus metallidurans, Psychrobacter cryohalolentis, Chromohalobacter salexigens, Rhodoferax ferrireducens, avium, Sodalis glossinidius, Xanthomonas oryzae, Hahella chejuensis, Burkholderia thailandensis, Nitrosospira multiformis, Shigella dysenteriae, Burkholderia sp. 383, Pseudoalteromonas haloplanktis, Thiobacillus denitrificans, Shigella sonnei, Dechloromonas aromatica, psychrerythraea, Pseudomonas syringae, Psychrobacter arcticus; source RHEA
L-Serine => Adenosine 3',5'-diphosphate; enzyme: Enterobactin synthase component D; found in 11 microbes, among them Escherichia coli, Shigella flexneri, Nostoc sp. PCC 7120, Bacillus subtilis, Aneurinibacillus migulanus, Bacillus pumilus, Salmonella enterica; source RHEA
GDP-alpha-D-mannuronate => Guanosine diphosphate; enzyme: Mannuronan synthase; found in 2 microbes, among them Pseudomonas aeruginosa; source RHEA
(2R)-3-phosphoglyceric acid => (2R)-2-O-(alpha-D-glucopyranosyl)-3-phospho-glyceric acid; enzyme: Glucosyl-3-phosphoglycerate synthase; found in 8 microbes, among them Methanococcoides burtonii, Mycobacterium smegmatis, Petrotoga mobilis, Persephonella marina, Mycobacterium tuberculosis, Mycobacterium avium, Mycobacterium bovis; source RHEA
(2R)-3-phosphoglyceric acid => (2R)-2-O-(alpha-D-glucopyranosyl)-3-phospho-glyceric acid; enzyme: Glucosyl-3-phosphoglycerate synthase; found in 6 microbes, among them Mycobacterium smegmatis, Petrotoga mobilis, Mycobacterium tuberculosis, Mycobacterium avium, Mycobacterium bovis; source RHEA
D-Glucose => Trehalose; enzyme: Trehalose synthase; found in 4 microbes, among them Pyrococcus horikoshii, Thermococcus litoralis, Pyrococcus furiosus, Rubrobacter xylanophilus; source RHEA
Uridine diphosphate glucose => Uridine 5'-diphosphate; enzyme: Alpha-monoglucosyldiacylglycerol synthase; found in 3 microbes, among them Streptococcus pneumoniae, Acholeplasma laidlawii; source RHEA
L-Serine => Adenosine 3',5'-diphosphate; enzyme: Enterobactin synthase component D; found in 6 microbes, among them Escherichia coli, Shigella flexneri, Salmonella enterica; source RHEA
(S)-Methylmalonyl-CoA => Water; enzyme: Mycolipanoate synthase; found in 1 microbe, among them Mycobacterium tuberculosis; source RHEA
(R)-Methylmalonyl-CoA => Water; enzyme: Mycocerosic acid synthase; found in 1 microbe, among them Mycobacterium bovis; source RHEA
L-Glutamic acid => diphosphate; enzyme: GlutamylGlutaminyl-tRNA synthetase; found in 2 microbes, among them Helicobacter pylori; source RHEA
L-Glutamic acid => Guanosine diphosphate; enzyme: Bifunctional F420 biosynthesis protein FbiB; found in 10 microbes, among them Mycobacterium avium, Mycobacterium smegmatis, Mycobacterium bovis, Mycobacterium tuberculosis, Mycobacterium leprae; source RHEA
L-Glutamic acid => Hydrogen Ion; enzyme: Dihydrofolate synthase/folylpolyglutamate synthase; found in 6 microbes, among them Escherichia coli, Lactobacillus casei, Haemophilus influenzae, Buchnera aphidicola; source RHEA
Uridine diphosphategalactose => Uridine 5'-diphosphate; enzyme: Alpha-galactosylglucosyldiacylglycerol synthase; found in 1 microbe, among them Streptococcus pneumoniae; source RHEA
FMNH2 => Flavin mononucleotide; enzyme: Biotin biosynthesis cytochrome P450; found in 1 microbe, among them Bacillus subtilis; source RHEA
Isopentenyl pyrophosphate => diphosphate; enzyme: Decaprenyl diphosphate synthase; found in 10 microbes, among them Mycobacterium smegmatis, Mycobacterium leprae, Mycobacterium bovis, Mycobacterium tuberculosis, Schizosaccharomyces pombe, Saccharomyces cerevisiae; source RHEA
Uridine diphosphate glucose => Uridine 5'-diphosphate; enzyme: Cyclic beta-(1,2)-glucan synthase NdvB; found in 1 microbe, among them Sinorhizobium meliloti; source RHEA
NADP(+) => Uridine 5'-monophosphate; enzyme: tRNA-dihydrouridine(20/20a) synthase; found in 25 microbes, among them Escherichia coli, Haemophilus influenzae, Synechocystis sp. PCC 6803, Thermus thermophilus, Shigella flexneri, Haemophilus ducreyi, Xylella fastidiosa, Vibrio parahaemolyticus, Pseudomonas syringae, Pseudomonas putida, Vibrio vulnificus, Shewanella oneidensis, Xanthomonas campestris, Xanthomonas citri, Salmonella enterica, Yersinia pestis, Pasteurella multocida, Pseudomonas aeruginosa, Vibrio cholerae, Schizosaccharomyces pombe, Saccharomyces cerevisiae; source RHEA
Uridine 5'-monophosphate => NADP(+); enzyme: tRNA-dihydrouridine(20) synthase [NAD(P)+]; found in 2 microbes, among them Schizosaccharomyces pombe, Saccharomyces cerevisiae; source RHEA
NAD => Uridine 5'-monophosphate; enzyme: tRNA-dihydrouridine(20/20a) synthase; found in 25 microbes, among them Escherichia coli, Haemophilus influenzae, Synechocystis sp. PCC 6803, Thermus thermophilus, Shigella flexneri, Haemophilus ducreyi, Xylella fastidiosa, Vibrio parahaemolyticus, Pseudomonas syringae, Pseudomonas putida, Vibrio vulnificus, Shewanella oneidensis, Xanthomonas campestris, Xanthomonas citri, Salmonella enterica, Yersinia pestis, Pasteurella multocida, Pseudomonas aeruginosa, Vibrio cholerae, Schizosaccharomyces pombe, Saccharomyces cerevisiae; source RHEA
Uridine 5'-monophosphate => NAD; enzyme: tRNA-dihydrouridine(20) synthase [NAD(P)+]; found in 2 microbes, among them Schizosaccharomyces pombe, Saccharomyces cerevisiae; source RHEA
Uridine 5'-monophosphate => NADP(+); enzyme: tRNA-dihydrouridine(20a/20b) synthase [NAD(P)+]; found in 2 microbes, among them Schizosaccharomyces pombe, Saccharomyces cerevisiae; source RHEA
Uridine 5'-monophosphate => NAD; enzyme: tRNA-dihydrouridine(20a/20b) synthase [NAD(P)+]; found in 2 microbes, among them Schizosaccharomyces pombe, Saccharomyces cerevisiae; source RHEA
NAD => Uridine 5'-monophosphate; enzyme: tRNA-dihydrouridine(20a/20b) synthase [NAD(P)+]; found in 2 microbes, among them Schizosaccharomyces pombe, Saccharomyces cerevisiae; source RHEA
NADP(+) => Uridine 5'-monophosphate; enzyme: tRNA-dihydrouridine(20a/20b) synthase [NAD(P)+]; found in 2 microbes, among them Schizosaccharomyces pombe, Saccharomyces cerevisiae; source RHEA
NADP(+) => Uridine 5'-monophosphate; enzyme: tRNA-dihydrouridine(47) synthase [NAD(P)(+)]; found in 33 microbes, among them Aspergillus clavatus, Aspergillus fischeri, Aspergillus niger, Scheffersomyces stipitis, Pyricularia oryzae, Meyerozyma guilliermondii, Lodderomyces elongisporus, Histoplasma capsulatum, Botrytis cinerea, Saccharomyces cerevisiae, Sclerotinia sclerotiorum, Vanderwaltozyma polyspora, Coprinopsis cinerea, Malassezia globosa, Cryptococcus neoformans, Aspergillus terreus, Parastagonospora nodorum, Coccidioides immitis, Chaetomium globosum, Aspergillus oryzae, Ustilago maydis, Aspergillus fumigatus, Candida albicans, Aspergillus nidulans, Debaryomyces hansenii, Yarrowia lipolytica, Kluyveromyces lactis, Candida glabrata, Eremothecium gossypii, Neurospora crassa, Schizosaccharomyces pombe; source RHEA